Organism: Aspergillus oryzae (strain ATCC 42149 / RIB 40) (Yellow koji mold)

Sub-pathway: D-xylulose 5-phosphate from L-arabinose (fungal route)
Step 4 of 5: D-xylulose reductase A, gene xdhA, UniProt Q86ZV0, EC 1.1.1.9
  xylitol + NAD(+) => D-xylulose + NADH + H(+) [RHEA:20433] PMID:16233653
  Cofactors: Zn(2+)
  Function: Xylitol dehydrogenase which catalyzes the conversion of xylitol to D-xylulose. Xylose is a major component of hemicelluloses such as xylan. Most fungi utilize D-xylose via three enzymatic reactions, xylose reductase (XR), xylitol dehydrogenase (XDH), and xylulokinase, to form xylulose 5-phosphate, which enters pentose phosphate pathway.
  Evidence for the pathway: curator inference (PMID:16233653)

Pathway: L-arabinose degradation via L-arabinitol (carbohydrate degradation) in Aspergillus oryzae (strain ATCC 42149 / RIB 40) (Yellow koji mold).
